Organism: Bacillus subtilis subsp. subtilis str. 168
Source: Abasy Atlas

Activated targets (1):
- hpr (BSU09990), MarR family transcriptional regulator: weak evidence

Regulon: senS regulon
Regulator gene: BSU08810, transcriptional regulator (repressor of ScoC)
